MNXR131619: pantothenate kinase

Reaction: N-Pentylpantothenamide 4-phosphate (MNXM164960) + ADP (MNXM40333) = ATP (MNXM3) + N-pentylpantothenamide (MNXM64072)
Not balanced or not checked.
Compounds:
- N-Pentylpantothenamide 4-phosphate (MNXM164960; sabiorkM:27507)
- ADP (MNXM40333; chebi:456216), C10H12N5O10P2, charge -3, SMILES NC1=NC=NC2=C1N=CN2[C@@H]1O[C@H](COP(=O)([O-])OP(=O)([O-])[O-])[C@@H](O)[C@H]1O
- ATP (MNXM3; chebi:30616), C10H12N5O13P3, charge -4, SMILES NC1=NC=NC2=C1N=CN2[C@@H]1O[C@H](COP(=O)([O-])OP(=O)([O-])OP(=O)([O-])[O-])[C@@H](O)[C@H]1O
- N-pentylpantothenamide (MNXM64072; metacycM:CPD0-1152), C14H28N2O4, charge 0, SMILES CCCCCNC(=O)CCNC(=O)[C@H](O)C(C)(C)CO
EC numbers: 2.7.1.33 (pantothenate kinase)

The same reaction in each source database:
- SABIO-RK 12943: ATP + N-Pentylpantothenamide = ADP + N-Pentylpantothenamide 4-phosphate
